A drug

[Properties]
  Formula: C22H17ClF3N9O2
  Exact mass: 531.1146
  Mol weight: 531.88

[Efficacy]
  Antiviral

[Targets]
  SARS coronavirus 3C-like proteinase

[Pathways of the targets]
  Viral genome structure (ko03230)
  Virion - Coronavirus (ko03262)
  Coronavirus disease (ko05171)

[Metabolism]
  Enzyme: CYP3A

[Interactions]
  CYP inhibition: CYP3A
  Transporter inhibition: ABCB1, ABCG2, SLCO1B1, SLCO1B3

[Class]
  Antiviral
  DG03174  Anti-SARS-CoV-2 agent
  DG03347  COVID 3CL protease inhibitor
  Metabolizing enzyme substrate
  DG01633  CYP3A/CYP3A4 substrate
  Metabolizing enzyme inhibitor
  DG02852  CYP3A/CYP3A4 inhibitor
  Transporter inhibitor
  DG01622  ABCB1 inhibitor
  DG02862  ABCG2 inhibitor
  DG02865  SLCO1B1 inhibitor
  DG02907  SLCO1B3 inhibitor

Name of this drug: Ensitrelvir (USAN/INN)
KEGG drug D12619

[Classification]
  Anatomical Therapeutic Chemical (ATC) classification > J ANTIINFECTIVES FOR SYSTEMIC USE > J05 ANTIVIRALS FOR SYSTEMIC USE > J05A DIRECT ACTING ANTIVIRALS > J05AE Protease inhibitors > J05AE16 Ensitrelvir
  Drug groups > Antiviral > DG03174  Anti-SARS-CoV-2 agent > DG03347  COVID 3CL protease inhibitor > DG03269  Ensitrelvir
  Drug groups > Metabolizing enzyme substrate > DG01633  CYP3A/CYP3A4 substrate > DG03269  Ensitrelvir
  Drug groups > Metabolizing enzyme inhibitor > DG02852  CYP3A/CYP3A4 inhibitor > DG03269  Ensitrelvir
  Drug groups > Transporter inhibitor > DG01622  ABCB1 inhibitor > DG03269  Ensitrelvir
  Drug groups > Transporter inhibitor > DG02862  ABCG2 inhibitor > DG03269  Ensitrelvir
  Drug groups > Transporter inhibitor > DG02865  SLCO1B1 inhibitor > DG03269  Ensitrelvir
  Drug groups > Transporter inhibitor > DG02907  SLCO1B3 inhibitor > DG03269  Ensitrelvir
  Antimicrobials > Antivirals > Polyprotein cleavage inhibitor > SARS-CoV 3C protease inhibitor
  Drug metabolizing enzymes and transporters [br08309.html] > Drug metabolizing enzymes
  Drug metabolizing enzymes and transporters [br08309.html] > Drug transporters

[Comment]
  ATC code: J05AE16
  Chemical structure group: DG03269
  Product (DG03269): D12353<JP>

[Cross-references]
  CAS: 2647530-73-0
  PubChem: 497621032
  PDB-CCD: 7YY[PDBj]
